TECTA: pathway-derived functional interactions
Reactome functional interaction network. Organism: Homo sapiens.

TECTA is acted on by [catalysis] GPLD1.